RILPL1 (Homo sapiens): relations recorded in Comparative Toxicogenomics Database
Gene-to-gene relations here were derived automatically, often by joining two papers through a shared chemical. They need not mean that one gene acts on the other.

RILPL1 has its expression controlled by INS [PMID 28628672]; PIK3CA [PMID 20453058].
RILPL1 is affected by 2-methylcholine [PMID 21179406]; 3-isobutyl-1-methyl-7H-xanthine [PMID 28628672]; 4,4'-sulfonyldiphenol [PMID 28628672]; 5-aza-2'-deoxycytidine [PMID 23300844]; FR900359 [PMID 37730182]; N(alpha)-methyl-L-tryptophan [PMID 31054353]; N-methyl-4-phenylpyridinium [PMID 24810058]; benzo[a]pyrene [PMID 30157460]; bisphenol A [PMID 28628672]; bisphenol F [PMID 28628672]; cisplatin [PMID 23300844]; copper(II) sulfate [PMID 19549813]; cyclosporin A [PMID 20106945]; dexamethasone [PMID 28628672]; indometacin [PMID 28628672]; ketoconazole [PMID 36621641]; methyl methanesulfonate [PMID 23649840]; niclosamide [PMID 36318118]; ozone [PMID 35430440]; rotenone [PMID 29955902]; sulforaphane [PMID 31838189]; valproic acid [PMID 23179753, 25979313, 29154799].